Complex: CRL4-CDT2 E3 ubiquitin ligase complex, CUL4A variant
Organism: Homo sapiens
Complex Portal accession: CPX-2795
Also called: DCX(DTL) complex; CRL4(CDT2) complex; CRL4-DTL E3 ubiquitin ligase complex, CUL4A variant
Assembly: Heterotetramer

E3 ubiquitin ligase which catalyzes the transfer of ubiquitin from an E2 enzyme to a substrate bound to a substrate receptor DTL/CDT2. The complex is active in regulating cell cycle control, DNA damage response and translesion DNA synthesis. Responsible for the S phase-dependent proteolysis of CDT1 (Q9H211), an essential replication protein for licensing DNA replication origins. The binding of CDT1 and DTL/CDT2 to the same trimeric PCNA clamp (CPX-538) during DNA synthesis promotes the ubiquitination of CDT1, resulting in its ubiquitin-dependent proteolysis and prevents DNA re-replication and genome instability. Also responsible for the degradation of CDKN1A/p21Cip1 (P38936) both during S-phase and following UV damage thus inhibiting p53-dependent G1 arrest that occurs following DNA damage. This again is mediated by PCNA binding.

Properties: The cullin protein (CUL4A/B) acts as an assembly factor that provides a scaffold for assembly of a RING box-domain protein (RBX1), the adaptor protein (DDB1) and a substrate receptor known as a DCAFs (DDB1 and Cullin4-Associated Factor) recruited by DDB1 which in turn recognize specific substrate proteins for ubiquitination. DDB1 uses one of its three beta-propeller domains to anchor to the N-terminal region of CUL4 whilst the other two form an interwoven double-propeller U-shaped fold which provide a binding surface for DCAF proteins.

Gene Ontology: regulation of DNA-dependent DNA replication initiation (GO:0030174); ubiquitin binding (GO:0043130); ubiquitin protein ligase activity (GO:0061630); regulation of cell cycle phase transition (GO:1901987); Cul4A-RING E3 ubiquitin ligase complex (GO:0031464)

Components:
1. RBX1 (E3 ubiquitin-protein ligase RBX1, UniProt P62877), 1 copy
2. CUL4A (Cullin-4A, UniProt Q13619), 1 copy
3. DDB1 (DNA damage-binding protein 1, UniProt Q16531), 1 copy
4. DTL (Denticleless protein homolog, UniProt Q9NZJ0), 1 copy

EC: 2.3.2.27
Reactome: R-HSA-5655461
Evidence: biological system reconstruction evidence based on inference from background scientific knowledge used in manual assertion (ECO:0005547)
References: PMID 34068957, PMID 16861906, PMID 19332548